MNXR171339: Xaa-Arg dipeptidase

Reaction: L-lysine (MNXM1364268) + 4-aminobutanoate (MNXM192) = N(2)-(4-aminobutanoyl)-L-lysine (MNXM1370209) + H2O (WATER)
Mass and charge balanced.
Compounds:
- L-lysine (MNXM1364268; chebi:32551), C6H15N2O2, charge 1, SMILES [NH3+]CCCC[C@H]([NH3+])C(=O)[O-]
- 4-aminobutanoate (MNXM192; chebi:59888), C4H9NO2, charge 0, SMILES [NH3+]CCCC(=O)[O-]
- N(2)-(4-aminobutanoyl)-L-lysine (MNXM1370209; chebi:143159), C10H22N3O3, charge 1, SMILES [NH3+]CCCC[C@H](NC(=O)CCC[NH3+])C(=O)[O-]
- H2O (WATER; mnx:WATER), H2O, charge 0, SMILES [H]O[H]
EC numbers: 3.4.13.4 (Xaa-Arg dipeptidase)

The same reaction in each source database:
- Rhea 59620: N(2)-(4-aminobutanoyl)-L-lysine + H2O = 4-aminobutanoate + L-lysine
